MAPK signaling pathway
MicroRNA Mediating Networks in Granulosa Cells Associated with Ovarian Follicular Development. Baoyun Zhang, et al. Biomed Res Int. 2017;2017:4585213. PMC5337806, F3

MAPK signaling pathway. This map of MAPK signaling pathway was obtained based on KEGG. The yellow boxes represent target genes which were regulated by the 7 critical miRNAs identified by previous analysis.

Automatic matches of the figure's words to Homo sapiens gene names (unchecked): STMN1, NGF, BDNF, EGF, ELK1, MPI, RAF1, MOS, EGFR, FLNA, JUN, CDC42, MST1, GCK, MAX, MEF2C, CDC25B, DAXX, TAB2, ECSIT, CD14, TRAF6, NLK
Automatic matches of the figure's words to Mus musculus gene names (unchecked): Stmn1, Ngf, Bdnf, Egf, Mpi, Raf1, Mos, Egfr, Myc, ras, Gsta, Flna, Jun, Jund, Cdc42, Mst1, Gck, Max, Mef2c, Cdc25b, Fasl, Daxx, Tab2, Ecsit, Cd14, Traf6, Nlk
